EC 1.1.1.48: D-galactose 1-dehydrogenase (BRENDA)
Synonyms: beta-galactose dehydrogenase, D-galactose dehydrogenase, D-galactose: NAD+ 1-oxidoreductase, D-galactose:NAD+ oxidoreductase, GADH, GALDH, NAD-dependent D-galactose dehydrogenase
KEGG pathways: Ascorbate and aldarate metabolism; Galactose metabolism
MetaCyc pathways: D-galactose degradation II; L-arabinose degradation III; L-arabinose degradation IV; L-arabinose degradation V

Kurn, N.; Contreras, I.; Shapiro, L. Galactose catabolism in Caulobacter crescentus (1978), J. Bacteriol., 135, 517-520.
Organisms: Caulobacter crescentus AE22, Caulobacter crescentus AE23, Caulobacter crescentus CB13
Protein: mutant strain, grows on galactose in the absence of dibutyryl cyclic AMP [Caulobacter crescentus AE22, Caulobacter crescentus AE23]; unable to grow on galactose as sole carbon source, growth occurs if dibutyryl cyclic AMP is added [Caulobacter crescentus CB13]
Natural substrates and products: D-galactose + NAD+ -> D-galactono-1,5-lactone + NADH [Caulobacter crescentus CB13, Caulobacter crescentus AE22, Caulobacter crescentus AE23]
Specific activity: 0.009 µmol/min/mg (crude extracts, cells grown on D-galactose, inducible enzyme) [Caulobacter crescentus AE23]; 0.023 µmol/min/mg (crude extracts, cells grown on D-galactose, inducible enzyme) [Caulobacter crescentus AE22]; 0.026 µmol/min/mg (crude extracts, cells grown on D-galactose, inducible enzyme) [Caulobacter crescentus CB13]

Arias, A.; Cervenansky, C. Galactose metabolism in Rhizobium meliloti L5-30 (1986), J. Bacteriol., 167, 1092-1094.
Organisms: Rhizobium meliloti L5-30, Sinorhizobium meliloti, Sinorhizobium meliloti UR23, Sinorhizobium meliloti L5-30
Protein: galactose mutant [Sinorhizobium meliloti, Sinorhizobium meliloti UR23]
Natural substrates and products: D-galactose + NAD+ -> D-galactono-1,5-lactone + NADH [Sinorhizobium meliloti, Rhizobium meliloti L5-30, Sinorhizobium meliloti UR23, Sinorhizobium meliloti L5-30]; D-galactose + NADP+ -> D-galactono-1,5-lactone + NADPH [Rhizobium meliloti L5-30]
Substrates and products: L-arabinose + NAD+ -> L-arabinono-1,4-lactone + NADH [Sinorhizobium meliloti, Rhizobium meliloti L5-30, Sinorhizobium meliloti UR23, Sinorhizobium meliloti L5-30]; succinate + NAD(P)+ -> succinic acid anhydride + NAD(P)H [Rhizobium meliloti L5-30]
Specific activity: 0.0074 µmol/min/mg (substrate combination L-arabinose and D-galactose, coenzyme NADP+, cell free extracts) [Sinorhizobium meliloti]; 0.008 µmol/min/mg (substrate succinate, coenzyme NADP+, cell free extracts) [Rhizobium meliloti L5-30]; 0.012 µmol/min/mg (substrate succinate, coenzyme NAD+, cell free extracts) [Rhizobium meliloti L5-30]; 0.031 µmol/min/mg (coenzyme NADP+, cell free extracts) [Rhizobium meliloti L5-30]; 0.036 µmol/min/mg (coenzyme NAD+, cell free extracts) [Rhizobium meliloti L5-30]; 0.071 µmol/min/mg (substrate combination L-arabinose and galactose, coenzyme NAD, cell free extracts) [Sinorhizobium meliloti]; 0.078 µmol/min/mg (substrate L-arabinose, coenzyme NADP+, cell free extracts) [Rhizobium meliloti L5-30]; 0.079 µmol/min/mg (substrate L-arabinose, coenzyme NAD+, cell free extracts) [Rhizobium meliloti L5-30]

Hu, A.S.L.; Cline, A.L. The regulation of some sugar dehydrogenases in a Pseudomonad (1964), Biochim. Biophys. Acta, 93, 237-245.
Organisms: Pseudomonas sp., Pseudomonas sp. G6
Protein: constitutive galactose dehydrogenase activity [Pseudomonas sp., Pseudomonas sp. G6]
Natural substrates and products: D-galactose + NAD+ -> D-galactono-1,5-lactone + NADH [Pseudomonas sp., Pseudomonas sp. G6]
Specific activity: 0.06 µmol/min/mg (crude extracts, cells grown on sucrose) [Pseudomonas sp.]

Carlsson, H.; Ljung, S.; Bulow, L. Physical and kinetic effects on introduction of various linker regions in beta-galactosidase/galactose dehydrogenase fusion enzymes (1996), Biochim. Biophys. Acta, 1293, 154-160.
Organisms: Pseudomonas fluorescens
Natural substrates and products: D-galactose + NAD+ -> D-galactono-1,5-lactone + NADH
KM: 0.15 mM for NAD+; 0.23 mM for D-galactose; 0.25 mM for NAD+ (beta-galactosidase-galactose dehydrogenase fusion enzymes); 0.37 mM for D-galactose (beta-galactosidase-galactose dehydrogenase fusion enzyme, 13 amino acids as linker); 0.4 mM for D-galactose (beta-galactosidase-galactose dehydrogenase fusion enzyme, 9 amino acids as linker); 0.45 mM for D-galactose (beta-galactosidase-galactose dehydrogenase fusion enzyme, 3 amino acids as linker)
Specific activity: 17 µmol/min/mg (beta-galactosidase-galactose dehydrogenase fusion enzyme, 3 amino acids as linker); 27 µmol/min/mg (beta-galactosidase-galactose dehydrogenase fusion enzyme, 13 amino acids as linker); 29 µmol/min/mg (beta-galactosidase-galactose dehydrogenase fusion enzyme, 9 amino acids as linker); 34 µmol/min/mg
pH optimum: 9.9
Thermal stability: 50 °C (native enzyme, 70% activity after 20 min, 30% after 60 min, 20% after 90 min, beta-galactosidase-galactose dehydrogenase fusion enzymes, 80% activity after 90 min)
Cloning: beta-galactosidase-galactose dehydrogenase fusion enzymes, expressed in Escherichia coli

Carlsson, H.; Ljungcrantz, P.; Lindbladh, C.; Persson, M.; Bulow, L. Use of geneticallly prepared enzyme conjugates in lactose and galactose analyses (1994), Anal. Biochem., 218, 278-283.
Organisms: Pseudomonas fluorescens
Natural substrates and products: D-galactose + NAD+ -> D-galactono-1,5-lactone + NADH
Substrates and products: L-arabinose + NAD+ -> L-arabinono-1,4-lactone + NADH
KM: 0.185 mM for D-galactose (pH 7.5); 0.205 mM for D-galactose (pH 8.0); 0.215 mM for L-arabinose (pH 7.5); 0.255 mM for D-galactose (pH 8.5); 0.26 mM for D-galactose (pH 7.5, beta-galactosidase-galactose dehydrogenase fusion enzyme); 0.275 mM for L-arabinose (pH 8.0); 0.32 mM for D-galactose (pH 8.0, beta-galactosidase-galactose dehydrogenase fusion enzyme); 0.37 mM for L-arabinose (pH 8.5); 0.43 mM for L-arabinose (pH 7.5, beta-galactosidase-galactose dehydrogenase fusion enzyme); 0.43 mM for D-galactose (pH 8.5, beta-galactosidase-galactose dehydrogenase fusion enzyme); 0.5 mM for L-arabinose (pH 8.0, beta-galactosidase-galactose dehydrogenase fusion enzyme); 0.68 mM for L-arabinose (pH 8.5, beta-galactosidase-galactose dehydrogenase fusion enzyme)
Application: analysis (determination of lactose using a biosensor made of immobilized beta-galctosidase-galactose dehydrogenase fusion enzyme)

Wong, T.Y.; Yao, X.T. The deLey-Doudoroff pathway of galactose metabolism in Azotobacter vinelandii (1994), Appl. Environ. Microbiol., 60, 2065-2068.
Organisms: Azotobacter vinelandii, Pelomonas saccharophila, Pseudomonas fluorescens, Rhizobium meliloti L5-30
Natural substrates and products: D-galactose + NAD+ -> D-galactono-1,5-lactone + NADH [Pseudomonas fluorescens, Azotobacter vinelandii, Pelomonas saccharophila, Rhizobium meliloti L5-30]; D-galactose + NADP+ -> D-galactono-1,5-lactone + NADPH [Pseudomonas fluorescens, Rhizobium meliloti L5-30]
Substrates and products: 6-deoxy-alpha-D-galactose + NAD+ -> 6-deoxy-galactono-1,5-lactone + NADH [Pseudomonas fluorescens, Azotobacter vinelandii, Pelomonas saccharophila]; L-arabinose + NAD+ -> L-arabinono-1,4-lactone + NADH [Pseudomonas fluorescens, Pelomonas saccharophila, Rhizobium meliloti L5-30]; L-arabinose + NAD+ -> L-arabinono-1,4-lactone + NADH (1 mM, better substrate than D-galactose) [Azotobacter vinelandii]
KM: 0.125 mM for NAD+ [Azotobacter vinelandii]; 0.14 mM for NAD+ [Pelomonas saccharophila]; 0.24 mM for NAD+ [Pseudomonas fluorescens]; 0.5 mM for D-galactose [Azotobacter vinelandii]; 0.7 mM for D-galactose [Pseudomonas fluorescens]; 1 mM for D-galactose [Pelomonas saccharophila]
Specific activity: 36 µmol/min/mg [Rhizobium meliloti L5-30]; 76 µmol/min/mg (substrate L-arabinose) [Rhizobium meliloti L5-30]; 202 µmol/min/mg [Pelomonas saccharophila]; 260 µmol/min/mg [Azotobacter vinelandii]; 272 µmol/min/mg (coenzyme NADP+) [Rhizobium meliloti L5-30]; 390 µmol/min/mg (substrate L-arabinose) [Azotobacter vinelandii]; 849 µmol/min/mg [Pseudomonas fluorescens]
Localisation: cytoplasm [Pseudomonas fluorescens, Azotobacter vinelandii, Pelomonas saccharophila, Rhizobium meliloti L5-30]
Molecular weight: 74000 Da (gel filtration) [Azotobacter vinelandii]
pH optimum: 9 [Azotobacter vinelandii]; 9.1-9.5 [Pseudomonas fluorescens]
Purification: Mono Q column, partially purified enzyme [Azotobacter vinelandii]

Lindbladh, C.; Persson, M.; Bulow, L.; Mosbach, K. Characterization of a recombinant bifunctional enzyme, galactose dehydrogenase/bacterial luciferase, displaying an improved bioluminescence in a three-enzyme system (1992), Eur. J. Biochem., 204, 241-247.
Organisms: Pseudomonas fluorescens
Natural substrates and products: D-galactose + NAD+ -> D-galactono-1,5-lactone + NADH
Specific activity: 76 µmol/min/mg (beta-galactosidase-galactose dehydrogenase fusion enzyme)
Thermal stability: 50 °C
Purification: ammonium sulfate, DEAE-Sepharose, FPLC-Superose 12, beta-galactosidase-galactose dehydrogenase fusion enzyme

Ljungcrantz, P.; Bulow, L.; Mosbach, K. Construction and characterization of a recombinant tripartite enzyme, galactose dehydrogenase/beta-galactosidase/galactokinase (1990), FEBS Lett., 275, 91-94.
Organisms: Pseudomonas fluorescens
Natural substrates and products: D-galactose + NAD+ -> D-galactono-1,5-lactone + NADH
pH optimum: 10
Thermal stability: 50 °C (50% activity after 60 min, 100 mM, pH 8.0, 1 mM MgCl2, 1 mM dithiothreitol)

Fiedler, S.; Buckel, P. The D-galactose dehydrogenase gene from Pseudomonas fluorescens: characterization of mutations leading to increased expression in Escherichia coli (1990), Appl. Microbiol. Biotechnol., 33, 418-423.
Organisms: Pseudomonas fluorescens
Natural substrates and products: D-galactose + NAD+ -> D-galactono-1,5-lactone + NADH
Cloning: expressed in Escherichia coli, point mutations in natural promotor increase expression

Fjimura, Y. Fluorometric method with galactose dehydrogenase (1984), Methods Enzymol., 6, 288-296.
Organisms: Pseudomonas fluorescens
Natural substrates and products: D-galactose + NAD+ -> D-galactono-1,5-lactone + NADH
Application: analysis (determination of galactose in various hepatic diseases and galactosaemia in clinical biochemistry)

Maier, E.; Kurz, G. D-Galactose dehydrogenase from Pseudomonas fluorescens (1982), Methods Enzymol., 89, 176-181.
Organisms: Pseudomonas fluorescens
Reaction and mechanism: D-galactose + NAD+ = D-galactono-1,4-lactone + NADH + H+ (depending on the pH, the immediately formed D-galactono-1,5-lactone rearranges intramolecularly to the corresponding 1,4-lactone or hydrolyzes to D-galctonate or both)
Natural substrates and products: D-galactose + NAD+ -> D-galactono-1,5-lactone + NADH
Specific activity: 849 µmol/min/mg
Storage: -20°C, 100 mM phosphate buffer, pH 6.5-7.6, 30-50% glycerol, 18 months, no loss of activity

Buckel, P.; Zehelein, E. Expression of Pseudomonas fluorescens D-galactose dehydrogenase in E. coli (1981), Gene, 16, 149-159.
Organisms: Pseudomonas fluorescens
Natural substrates and products: D-galactose + NAD+ -> D-galactono-1,5-lactone + NADH
Specific activity: 0.42 µmol/min/mg (cell extracts)
Cloning: expressed in Escherichia coli, Escherichia coli beta-galactosidase promotor

Brendel, K.; Bressler, R.; Alizade, M.A. Stereochemistry of the hydrogen transfer to NAD catalyzed by D-galactose dehydrogenase from Pseudomonas fluorescens (1975), Biochim. Biophys. Acta, 397, 1-4.
Organisms: Pseudomonas fluorescens
Reaction and mechanism: D-galactose + NAD+ = D-galactono-1,4-lactone + NADH + H+ (B-type enzyme with regard to stereochemistry, transfers hydrogen from carbon-1 of D-galactose to si face of NAD, in the reverse reaction the pro-S hydrogen atom from carbon-4 of NAD(P)H is transferred to the re face of carbon-1 of D-galactono-1,5-lactone)
Natural substrates and products: D-galactose + NAD+ -> D-galactono-1,5-lactone + NADH

Ueberschär, K.H.; Blachnitzky, E.O.; Lehman, J.; Kurz, G. Stereospecificity of hydrogen transfer catalyzed by D-galactose dehydrogenase from Pseudomonas saccharophila and Pseudomonas fluorescens (1975), Biochim. Biophys. Acta, 391, 15-18.
Organisms: Pelomonas saccharophila, Pseudomonas fluorescens
Reaction and mechanism: D-galactose + NAD+ = D-galactono-1,4-lactone + NADH + H+ (B-type enzyme with regard to stereochemistry, transfers hydrogen from carbon-1 of D-galactose to si face of NAD, in the reverse reaction the pro-S hydrogen atom from carbon-4 of NAD(P)H is transferred to the re face of carbon-1 of D-galactono-1,5-lactone) [Pseudomonas fluorescens, Pelomonas saccharophila]; D-galactose + NAD+ = D-galactono-1,4-lactone + NADH + H+ (depending on the pH, the immediately formed D-galactono-1,5-lactone rearranges intramolecularly to the corresponding 1,4-lactone or hydrolyzes to D-galctonate or both) [Pseudomonas fluorescens, Pelomonas saccharophila]
Natural substrates and products: D-galactose + NAD+ -> D-galactono-1,5-lactone + NADH [Pseudomonas fluorescens, Pelomonas saccharophila]

Wengenmayer, F.; Kurz, G. Subunit structure of D-galactose dehydrogenase from Pseudomonas Saccharophila (1975), Biochim. Biophys. Acta, 386, 590-602.
Organisms: Pelomonas saccharophila
Natural substrates and products: D-galactose + NAD+ -> D-galactono-1,5-lactone + NADH
Subunits: tetramer (alpha4, 4 * 26000, 100 mM phosphate buffer, pH 7.4, 8 M urea, 100 mM 2-mercaptoethanol, sedimentation equilibrium)
Molecular weight: 26000 Da (alpha4, 4 * 26000, 100 mM phosphate buffer, pH 7.4, 8 M urea, 100 mM 2-mercaptoethanol, sedimentation equilibrium)

Kurz, G.; Wallenfels, K. UV-Test mit Galactose Dehydrogenase (1974), Methods Enzym. Anal. , 3rd Ed. (Bergmeyer, H. U. , ed. ), 2, 1324-1327.
Organisms: Pelomonas saccharophila, Pseudomonas fluorescens
Natural substrates and products: D-galactose + NAD+ -> D-galactono-1,5-lactone + NADH [Pseudomonas fluorescens, Pelomonas saccharophila]
Oxidation stability: oxidation of sulhydryl residues inactivates enzyme, reactivation with 100 mM 2-mercaptoethanol or 10 mM dithiothreitol, pH 7.0, 30°C, enzymatically active oligomers of native enzyme are formed upon storage without reducing agents [Pelomonas saccharophila]
Application: analysis (determination of galactose in various hepatic diseases and galactosaemia in clinical biochemistry) [Pseudomonas fluorescens, Pelomonas saccharophila]

Ueberschär, K.H.; Blachnitzky, E.O.; Kurz, G. Reaction mechanism of D-galactose dehydrogenases from Pseudomonas saccharophila and Pseudomonas fluorescens (1974), Eur. J. Biochem., 48, 389-405.
Organisms: Pelomonas saccharophila, Pseudomonas fluorescens
Reaction and mechanism: D-galactose + NAD+ = D-galactono-1,4-lactone + NADH + H+ (depending on the pH, the immediately formed D-galactono-1,5-lactone rearranges intramolecularly to the corresponding 1,4-lactone or hydrolyzes to D-galctonate or both) [Pseudomonas fluorescens, Pelomonas saccharophila]
Natural substrates and products: D-galactose + NAD+ -> D-galactono-1,5-lactone + NADH [Pseudomonas fluorescens, Pelomonas saccharophila]

Blachnitzky, E.O.; Wengenmayer, F.; Kurz, G. D-galactose dehydrogenase from Pseudomonas fluorescens. Purification, properties and structure (1974), Eur. J. Biochem., 47, 235-250.
Organisms: Pelomonas saccharophila, Pseudomonas fluorescens
Natural substrates and products: D-galactose + NAD+ -> D-galactono-1,5-lactone + NADH [Pseudomonas fluorescens, Pelomonas saccharophila]
Substrates and products: 2-deoxy-D-galactose + NAD+ -> 2-deoxy-galactono-1,5-lactone + NADH [Pseudomonas fluorescens, Pelomonas saccharophila]; 2-deoxy-D-galactose + NADP+ -> 2-deoxy-galactono-1,5-lactone + NADPH [Pseudomonas fluorescens]; 6-deoxy-alpha-D-galactose + NAD+ -> 6-deoxy-galactono-1,5-lactone + NADH [Pseudomonas fluorescens, Pelomonas saccharophila]; L-arabinose + NAD+ -> L-arabinono-1,4-lactone + NADH [Pseudomonas fluorescens, Pelomonas saccharophila]
KM: 0.24 mM for NAD+ [Pseudomonas fluorescens]; 0.7 mM for D-galactose [Pseudomonas fluorescens]; 2.3 mM for NADP+ [Pseudomonas fluorescens]
kcat: 1180 s-1 for D-galactose [Pseudomonas fluorescens]
Specific activity: 849 µmol/min/mg [Pseudomonas fluorescens]
Subunits: dimer (alpha,alpha, 2 * 32000, SDS-PAGE) [Pseudomonas fluorescens]; tetramer [Pelomonas saccharophila]
Molecular weight: 32000 Da (alpha,alpha, 2 * 32000, SDS-PAGE) [Pseudomonas fluorescens]; 64000 Da (gel filtration) [Pseudomonas fluorescens]; 102000 Da (gel filtration) [Pelomonas saccharophila]
pH optimum: 9.1-9.5 [Pseudomonas fluorescens]
pH stability: 4.6-9.2 [Pseudomonas fluorescens]
Storage: -20°C, 100 mM phosphate buffer, pH 6.5-7.6, 30-50% glycerol, 18 months, no loss of activity [Pseudomonas fluorescens]
Purification: ammonium sulfate, CM-Sephadex, DEAE-Sephadex, hydroxyapatite, disc electrophoresis [Pseudomonas fluorescens]

Wengenmayer, F.; Ueberschär, K.H.; Kurz, G. Sulfhydryl group reactivity of D-galactose dehydrogenase from Pseudomonas saccharophila (1974), Eur. J. Biochem., 43, 49-58.
Organisms: Pelomonas saccharophila
Natural substrates and products: D-galactose + NAD+ -> D-galactono-1,5-lactone + NADH
Inhibitors (-): 5,5'-dithiobis(2-nitrobenzoic acid) (reacts with first 4 sulfhydryl groups of enzyme, inhibition is completely reversible upon addition of reducing agents, NAD+ and NADH protect against inactivation); p-chloromercuribenzoate
Oxidation stability: oxidation of sulhydryl residues inactivates enzyme, reactivation with 100 mM 2-mercaptoethanol or 10 mM dithiothreitol, pH 7.0, 30°C, enzymatically active oligomers of native enzyme are formed upon storage without reducing agents

Wengenmayer, f.; Ueberschär, K.H.; Kurz, G. D-Galactose dehydrogenase from Pseudomonas saccharophila. Purification, properties and structure (1973), Eur. J. Biochem., 40, 49-61.
Organisms: Pelomonas saccharophila
Natural substrates and products: D-galactose + NAD+ -> D-galactono-1,5-lactone + NADH
Substrates and products: 2-deoxy-D-galactose + NAD+ -> 2-deoxy-galactono-1,5-lactone + NADH; 3-deoxy-D-galactose + NAD+ -> 3-deoxy-galactono-1,5-lactone + NADH; 4-deoxy-D-galactose + NAD+ -> 4-deoxy-galactono-1,5-lactone + NAD(P)H; 6-deoxy-alpha-D-galactose + NAD+ -> 6-deoxy-galactono-1,5-lactone + NADH
KM: 0.14 mM for NAD+; 1 mM for D-galactose
kcat: 358 s-1 for D-galactose
Specific activity: 202 µmol/min/mg
Subunits: tetramer (alpha4, 4 * 25000, SDS-PAGE)
Molecular weight: 25000 Da (alpha4, 4 * 25000, SDS-PAGE); 102000 Da
pH optimum: 8-9
Thermal stability: 20-65 °C (5 min, 100% activity at 57°C, rapid drop above 60°C)
Storage: 4°C, 3.5 M (NH4)2SO4, 20 mM 2-mercaptoethanol, pH 7.0, several months, no loss of activity
Oxidation stability: oxidation of sulhydryl residues inactivates enzyme, reactivation with 100 mM 2-mercaptoethanol or 10 mM dithiothreitol, pH 7.0, 30°C, enzymatically active oligomers of native enzyme are formed upon storage without reducing agents
Purification: ammonium sulfate, heat, phosphate precipitation, DEAE-cellulose, hydroxyapatite

Wengenmayer, F.; Blachnitzky, E.O.; Kurz, G. Artefakt-Formen der D-Galaktose-Dehydrogenase (1973), Hoppe-Seyler's Z. Physiol. Chem., 354, 131-135.
Organisms: Pelomonas saccharophila
Natural substrates and products: D-galactose + NAD+ -> D-galactono-1,5-lactone + NADH
Oxidation stability: oxidation of sulhydryl residues inactivates enzyme, reactivation with 100 mM 2-mercaptoethanol or 10 mM dithiothreitol, pH 7.0, 30°C, enzymatically active oligomers of native enzyme are formed upon storage without reducing agents

Mazitsos, C.F.; Rigden, D.J.; Tsoungas, P.G.; Clonis, Y.D. Galactosyl-mimodye ligands for Pseudomonas fluorescens beta-galactose dehydrogenase (2002), Eur. J. Biochem., 269, 5391-5405.
Organisms: Pseudomonas fluorescens
Substrates and products: D-galactopyranose + NAD(P)+ -> D-galactono-1,5-lactone + NAD(P)H
Cofactors: NAD+ (preferred cofactor); NADP+
Inhibitors (-): anthraquinone-diamino-benzosulfonyl-dichlorotriazine (i.e. Vilmafix Blue A-R, and other derivatives of longer side chain length, inactivation, overview)
Source tissue: commercial preparation (recombinant, purified)
Subunits: structure modelling and computational analysis
pH optimum: 8.5 (assay at)
Temperature optimum: 25 °C (assay at)
Purification: by affinity chromatography on chimeric mimodye-ligand gel resins, method evaluation
Application: biotechnology (design and synthesis by protein molecular modelling and ligand docking of several chimeric mimodye-ligands comprising a NAD-pseudomimetic moiety of anthraquinone diaminobenzosulfonic acid and a galactosyl-mimetic moiety of 2-amino-2-deoxygalactose or shikimic acid for usage as tailored ligands in selective affinity chromatography during enzyme purification/production, immobilization on a gel resin, overview)
Names used: beta-galactose dehydrogenase; D-galactose: NAD+ 1-oxidoreductase; GADH

Azar, S.R.; Naiebi, R.; Homami, A.; Akbari, Z.; Kianmehr, A.; Mahdizadehdehosta, R.; Najafzadeh, F. Expression and response surface optimization of the recovery and purification of recombinant D-galactose dehydrogenase from Pseudomonas fluorescens (2015), Indian J. Biochem. Biophys., 52, 68-74.
Organisms: Pseudomonas fluorescens
Natural substrates and products: D-galactose + NAD+ -> D-galactono-1,4-lactone + NADH + H+
Cofactors: NAD+
Cloning: expressed in Escherichia coli BL21(DE3) cells
Purification: 12% (w/v) ammonium sulfate precipitation and 14% (w/v) polyethylene glycol 2000 precipitation at pH 7.5
Names used: D-galactose dehydrogenase; D-galactose:NAD+ oxidoreductase; GALDH

Shahbaz Mohammadi, H.; Mostafavi, S.S.; Soleimani, S.; Bozorgian, S.; Pooraskari, M.; Kianmehr, A. Response surface methodology to optimize partition and purification of two recombinant oxidoreductase enzymes, glucose dehydrogenase and d-galactose dehydrogenase in aqueous two-phase systems (2015), Protein Expr. Purif., 108, 41-47.
Organisms: Pseudomonas fluorescens, Pseudomonas fluorescens AK92
Natural substrates and products: D-galactose + NAD+ -> D-galactono-1,4-lactone + NADH + H+ [Pseudomonas fluorescens, Pseudomonas fluorescens AK92]
Cofactors: NAD+ [Pseudomonas fluorescens]
Inhibitors (-): NaCl (almost no activity at 10% (w/v)) [Pseudomonas fluorescens]
Subunits: x * 34000, SDS-PAGE [Pseudomonas fluorescens]
Molecular weight: 34000 Da (x * 34000, SDS-PAGE) [Pseudomonas fluorescens]
pH optimum: 7.5 [Pseudomonas fluorescens]
Cloning: expressed in Escherichia coli BL21(DE3) cells [Pseudomonas fluorescens]
Purification: aqueous two-phase system composed of 12% (w/v) PEG-6000, 15% (w/v) K2HPO4 with pH 7.5 at 25°C [Pseudomonas fluorescens]
Names used: D-galactose dehydrogenase [Pseudomonas fluorescens]; GALDH [Pseudomonas fluorescens]